Differential expression of genes in the glycolysis pathway and TCA cycle between WT and AGΔ‐GAGΔ strains
Improved Mixing Properties of Stirred Fermentation of an Aspergillus oryzae Hyphal Dispersion Mutant. Shunya Susukida, et al. Biotechnol Bioeng. 2025 Jun 21;122(9). PMC12322652, F4

Differential expression of genes in the glycolysis pathway and TCA cycle between WT and AGΔ‐GAGΔ strains. Color scale denotes the log2 fold‐changes in gene expression, calculated as log2(AGΔ‐GAGΔ expression/WT expression). Red indicates higher expression in AGΔ‐GAGΔ, whereas green indicates higher expression in WT. Columns represent culture times, and rows represent paralogs and their gene IDs

Candidate Homo sapiens genes, from OCR of the figure and alias matching: GAPDH, CS, MAL, GLA, CIT
